RHEA:20181: UDP-glucose--glycoprotein glucose phosphotransferase

Enzyme classification: EC 2.7.8.19, UDP-glucose--glycoprotein glucose phosphotransferase
Equation: alpha-D-mannose derivative + UDP-alpha-D-glucose = 6-(alpha-D-glucose-1-phospho)-alpha-D-mannosyl derivative + UMP + H(+)
Left side:
- alpha-D-mannose derivative [α-D-mannoside]: CHEBI:27535; formula C6H11O6R, charge 0; SMILES *O[C@H]1O[C@H](CO)[C@@H](O)[C@H](O)[C@@H]1O
- UDP-alpha-D-glucose [UDP-α-D-glucose(2−)]: CHEBI:58885; formula C15H22N2O17P2, charge -2; SMILES O=c1ccn([C@@H]2O[C@H](COP(=O)([O-])OP(=O)([O-])O[C@H]3O[C@H](CO)[C@@H](O)[C@H](O)[C@H]3O)[C@@H](O)[C@H]2O)c(=O)[nH]1
Right side:
- 6-(alpha-D-glucose-1-phospho)-alpha-D-mannosyl derivative [6-(α-D-glucose-1-phospho)-α-D-mannoside(1−)]: CHEBI:138011; formula C12H21O14PR, charge -1; SMILES *O[C@H]1O[C@H](COP(=O)([O-])O[C@H]2O[C@H](CO)[C@@H](O)[C@H](O)[C@H]2O)[C@@H](O)[C@H](O)[C@@H]1O
- UMP [uridine 5'-monophosphate(2−)]: CHEBI:57865; formula C9H11N2O9P, charge -2; SMILES O=c1ccn([C@@H]2O[C@H](COP(=O)([O-])[O-])[C@@H](O)[C@H]2O)c(=O)[nH]1
- H(+) [hydron]: CHEBI:15378; formula H, charge 1; SMILES [H+]
Reaction SMILES (left to right): *O[C@H]1O[C@H](CO)[C@@H](O)[C@H](O)[C@@H]1O.O=C1C=CN([C@@H]2O[C@H](COP(=O)([O-])OP(=O)([O-])O[C@H]3O[C@H](CO)[C@@H](O)[C@H](O)[C@H]3O)[C@@H](O)[C@H]2O)C(=O)N1>>*O[C@H]1O[C@H](COP(=O)([O-])O[C@H]2O[C@H](CO)[C@@H](O)[C@H](O)[C@H]2O)[C@@H](O)[C@H](O)[C@@H]1O.O=C1C=CN([C@@H]2O[C@H](COP(=O)([O-])[O-])[C@@H](O)[C@H]2O)C(=O)N1.[H+]
Status: approved, chemically balanced.
Gene Ontology function: GO:0047358 UDP-glucose-glycoprotein glucose phosphotransferase activity
Cross-references: MetaCyc 2.7.8.19-RXN; KEGG R04179

Literature: PMID:6297779
